ARHGAP8: pathway-derived functional interactions
Reactome functional interaction network. Organism: Homo sapiens.

- ARHGAP8 acts on [activation, catalysis] RHOA.